4-amino-4-deoxy-alpha-L-arabinose undecaprenyl phosphate biosynthesis in Klebsiella variicola (strain 342) (Klebsiella pneumoniae)

Class: Glycolipid biosynthesis

Sub-pathway: 4-amino-4-deoxy-alpha-L-arabinose undecaprenyl phosphate from UDP-4-deoxy-4-formamido-beta-L-arabinose and undecaprenyl phosphate
Step 1 of 2: Undecaprenyl-phosphate 4-deoxy-4-formamido-L-arabinose transferase, gene arnC (KPK_0267), UniProt B5XTK8, EC 2.4.2.53
  UDP-4-deoxy-4-formamido-beta-L-arabinose + di-trans,octa-cis-undecaprenyl phosphate = 4-deoxy-4-formamido-alpha-L-arabinopyranosyl di-trans,octa-cis-undecaprenyl phosphate + UDP [RHEA:27722]
  Location: Cell inner membrane; Multi-pass membrane protein
  Evidence for the pathway: by sequence model
Step 2 of 2: Probable 4-deoxy-4-formamido-L-arabinose-phosphoundecaprenol deformylase ArnD, gene arnD (KPK_0269), UniProt B5XTL0, EC 3.5.1.n3
  4-deoxy-4-formamido-alpha-L-arabinopyranosyl di-trans,octa-cis-undecaprenyl phosphate + H2O = 4-amino-4-deoxy-alpha-L-arabinopyranosyl di-trans,octa-cis-undecaprenyl phosphate + formate [RHEA:27734]
  Evidence for the pathway: by sequence model
